Pathway figure: Different Placebos, Different Mechanisms, Different Outcomes: Lessons for Clinical Trials
Paper: Different Placebos, Different Mechanisms, Different Outcomes: Lessons for Clinical Trials. Fabrizio Benedetti, et al. PLoS One. 2015;10(11):e0140967. PMC4633056, Fig 1
Text mining of the figure suggests these Homo sapiens genes: COX6B2, COX7B2, COX4I1, COX5B, COX5A, COX6A1, COX6A2, COX6B1, COX7A1, COX7A2, COX7B, COX11, COX15, COX17, COX8C, COX4I2, COX10, COX8A

Caption: High altitude headache can be due to at least two pathways. The first is the reduction of blood oxygen saturation (SO2), which triggers compensatory hyperventilation and excessive elimination of carbon dioxide (CO2) which, in turn, increases blood pH (alkalosis). The importance of alkalosis in high altitude headache is shown by the therapeutic effects of acetazolamide, that reduces blood pH. The second pathway is the activation of cyclooxygenase (COX) by hypoxia with an increase in prostaglandin (PG) synthesis which, in turn, induces cerebral vasodilation. High altitude headache can be treated with oxygen or COX inhibitors, like aspirin, and these treatments require two different therapeutic rituals. In the former, oxygen is breathed through a mask, in the latter, aspirin is a pill that is taken orally. This allows the study of the mechanisms of two different placebos associated to two different rituals.
